Pathway figure: Modeling the genetic basis for human sleep disorders in Drosophila
Paper: Modeling the genetic basis for human sleep disorders in Drosophila. Amanda A.H. Freeman, et al. Commun Integr Biol. 2013 Jan 1;6(1):e22733. PMC3689575, F1
Automatic matches of the figure's words to Drosophila melanogaster gene names (unchecked): Coa, as, Ama, para, eag, rab, Rph, Appl, LBR, homer, Rala, ti, out, rai, imd, cass, Acer, der, ar, Rab27, Mekk1, amn, Sh, kay, CBP, spi, futsch, dnc, dep, Tl, hep, Pkn, dx, ra, Pez, rt, rdx, Rel, rsh, ara, bmm
Automatic matches of the figure's words to Homo sapiens gene names (unchecked): LBR, RALA, AR, AMN, IK, PLAC1, RDX, REL

Caption: Figure 1.Network analysis of “sleep-related” genes in Drosophila. (A) A gene interaction network built based on gene ontology weighting using GeneMANIA from genes implicated in sleep regulation in Drosophila. Dark blue circles represent genes that are part of a network, while light blue circles are genes that are not part of a network based on current experimental evidence. Blue lines denote reported physical interactions between protein products, while green lines represent known genetic interactions from previous studies. (B) Gene Ontology (GO) analysis in GeneMANIA reveals a high degree of enrichment for signaling and MAP kinase pathway members. The network can be easily rearranged to highlight these components (green circles) and obtain an idea of the number and identity of these genes. Genes that are part of this network include the three MAP kinase members (known as basket (JNK), rolled (ERK) and p38b (p38 MAPK) in flies), upstream kinases such as Mekk1 and target transcription factors such as Fos (known as kayak in flies) and Jun (known as jra in flies). Such analysis suggests that future studies should focus on members of this network as potential sleep regulatory elements. The rest of the network shows the original sleep-related genes in gray and other members of the overall network in white.
